# PARP14 (poly(ADP-ribose) polymerase family member 14)

Organism: Homo sapiens
Source: CollecTRI
Content: signed transcription factor to target gene interactions collected from curated and text-mined resources

Repressed targets (1):
- PARP9 (poly(ADP-ribose) polymerase family member 9): GOA; PMID 27796300
